Reaction catalysed:
- N-acetyl-D-glucosamine + O2 + H2O = N-acetyl-D-glucosaminate + H2O2 + H(+)
- N-acetyl-D-galactosamine + O2 + H2O = N-acetyl-D-galactosaminate + H2O2 + H(+)
Rhea reactions: N-acetyl-D-glucosamine + O2 + H2O = N-acetyl-D-glucosaminate + H2O2 + H(+) (RHEA:13029); N-acetyl-D-galactosamine + O2 + H2O = N-acetyl-D-galactosaminate + H2O2 + H(+) (RHEA:69512)
Cofactors recorded on its proteins: FAD (1)

Swiss-Prot proteins (1 in 1 organisms):
- Ralstonia solanacearum (strain UW551): RRSL_02030 (A3RXB7)

This is EC 1.1.3.29, N-acylhexosamine oxidase.
Class: Oxidoreductases (EC 1.-.-.-) > Acting on the CH-OH group of donors (EC 1.1.-.-) > With oxygen as acceptor (EC 1.1.3.-)
Comments:
- The enzyme, found in bacteria, also acts more slowly on N-acetyl-D-mannosamine.
